Organism: Methylocella silvestris (strain DSM 15510 / CIP 108128 / LMG 27833 / NCIMB 13906 / BL2)

Sub-pathway: phosphatidylethanolamine from CDP-diacylglycerol
Step 2 of 2: Phosphatidylserine decarboxylase proenzyme, gene psd (Msil_0141), UniProt B8EMY8, EC 4.1.1.65
  a 1,2-diacyl-sn-glycero-3-phospho-L-serine + H(+) = a 1,2-diacyl-sn-glycero-3-phosphoethanolamine + CO2 [RHEA:20828]
  Cofactors: pyruvate
  Location: Cell membrane; Peripheral membrane protein
  Evidence for the pathway: by sequence model

Pathway: phosphatidylethanolamine biosynthesis (phospholipid metabolism) in Methylocella silvestris (strain DSM 15510 / CIP 108128 / LMG 27833 / NCIMB 13906 / BL2).
